Organism: Homo sapiens
Type: enzyme
EC: 6.3.5.7
Location: Mitochondrion
General function: Involved in carbon-nitrogen ligase activity, with glutamine as amido-N-donor
Specific function: Allows the formation of correctly charged Gln-tRNA(Gln) through the transamidation of misacylated Glu-tRNA(Gln) in the mitochondria. The reaction takes place in the presence of glutamine and ATP through an activated gamma-phospho-Glu-tRNA(Gln).
Domains: GatB_N (PF02934), GatB_Yqey (PF02637)

Reactions:
Adenosine triphosphate + L-glutamyl-tRNA(Gln) + Glutamine = ADP+Phosphate + L-glutaminyl-tRNA(Gln) + Glutamic acid (experimental data)

Associated metabolites:
L-Glutamine (PMID 17139284, 17016423); L-Glutamic acid (PMID 17139284, 17016423); Adenosine triphosphate; ADP; Phosphate

Gene Ontology:
Biological process: mitochondrial translation; glutaminyl-tRNAGln biosynthesis via transamidation
Cellular component: mitochondrion; glutamyl-tRNA(Gln) amidotransferase complex
Function: carbon-nitrogen ligase activity, with glutamine as amido-n-donor; catalytic activity; ligase activity; ligase activity, forming carbon-nitrogen bonds
Molecular function: ATP binding; glutaminyl-tRNA synthase (glutamine-hydrolyzing) activity; translation factor activity, nucleic acid binding
Process: metabolic process; biosynthetic process; macromolecule biosynthetic process; cellular macromolecule biosynthetic process; translation

References:
PMID 19608861, PMID 12665801, PMID 11042152, PMID 9878253

Protein: Glutamyl-tRNA(Gln) amidotransferase subunit B, mitochondrial (gene PET112, UniProt O75879, HMDBP01952, locus 4q31.3); also called Cytochrome oxidase assembly factor PET112 homolog, Glu-ADT subunit B, Cytochrome c oxidase assembly factor PET112 homolog